# Methionine import ATP-binding protein MetN 2 (gene METN2, UniProt Q5PCG9, HMDBP13330)

Organism: Salmonella enterica subsp. enterica serovar Paratyphi A str. ATCC 9150
EC: 7.4.2.11
Specific function: Part of the ABC transporter complex MetNIQ involved in methionine import. Responsible for energy coupling to the transport system.
Domains: ABC_tran (PF00005), NIL (PF09383)

## Pathways
ABC transporters (map02010)

## Gene Ontology
Cellular component: plasma membrane
Molecular function: ATP binding; ABC-type D-methionine transporter activity

## References
PMID 15531882